EC 1.4.3.4: monoamine oxidase (BRENDA) (part 23 of 32)

KM (continued):
- 1.42 mM for (S)-1,2,3,4-tetrahydro-1-methylisoquinoline (mutant enzyme W230I/T354S/W430R, pH and temperature not specified in the publication); Aspergillus niger [Li 2017]
- 1.42 mM for 2-Phenylethylamine (30°C, mutant enzyme Y407F); Rattus norvegicus [Ma 2002]
- 1.42 mM for benzylamine (37°C); Rattus norvegicus [Ucar 2002]
- 1.42 mM for serotonin (at pH 7.4 and 25°C); Huso huso [Yagodina 2013b]
- 1.42 mM for tyramine (30°C, mutant enzyme Y407F); Rattus norvegicus [Ma 2002]
- 1.47 mM for 2,3-dihydro-1H-inden-1-amine (pH 7.8, 30°C, enzyme variant D9); Aspergillus niger [Herter 2018]
- 1.48 mM for Phenylethylamine; Rattus norvegicus [Wang 2007]
- 1.48 mM for Phenylethylamine (pH 7.5, detergent solubilized MAO-A); Homo sapiens [Cruz 2007]
- 1.69 mM for benzylamine (at pH 7.4 and 25°C); Acipenser persicus [Yagodina 2013b]
- 1.7 mM for benzylamine; Homo sapiens [Norstrand 1973]
- 1.83 mM for benzylamine (at pH 7.4 and 25°C); Acipenser gueldenstaedtii [Yagodina 2013b]
- 1.89 mM for N-methylhistamine (at pH 7.4 and 25°C); Acipenser persicus [Yagodina 2013b]
- 1.9 mM for 4-[(1R)-2-amino-1-hydroxyethyl]benzene-1,2-diol (at pH 7.4 and 25°C); Huso huso [Yagodina 2013b]
- 1.96 mM for (S)-1,2,3,4-tetrahydro-1-methylisoquinoline (mutant enzyme W230I/W430R, pH and temperature not specified in the publication); Aspergillus niger [Li 2017]
- 1.96 mM for 4-tyramine (at pH 7.4 and 25°C); Acipenser persicus [Yagodina 2013b]
- 1.98 mM for 2-Phenylethylamine (30°C, mutant enzyme Y402A); Rattus norvegicus [Ma 2002]
- 10 mM for 1-(2 aminoethyl)pyrrolidine (at pH 7.4 and 37°C); Aspergillus niger [Rios-Solis 2015]
- 18 mM for cis-8-azabicyclo[4.3.0]nonane (at pH 7.4 and 37°C); Aspergillus niger [Rios-Solis 2015]
- 2 mM for ethanolamine (at pH 7.0 and 37°C); Narcissus tazetta [Cui 2013]
- 2 mM for p-trifluoromethyl-benzylamine (pH 7.5, 25°C, mutant enzyme Y435F); Homo sapiens [Li 2006]
- 2.11 mM for 4-tyramine (at pH 7.4 and 25°C); Acipenser gueldenstaedtii [Yagodina 2013b]
- 2.133 mM for benzylamine (mutant enzyme I199A, at 25°C in 50 mM phosphate buffer (pH 7.5)); Homo sapiens [Milczek 2011]
- 2.36 mM for n-butylamine; Aspergillus niger, Sus scrofa [Suzuki 1972, Lindström 1974]
- 2.49 mM for benzylamine (pH 7.5, 25°C, mutant enzyme Y435L); Homo sapiens [Li 2006]
- 2.8 mM for 3-Phenylpropylamine; Sus scrofa [Lindström 1974]
- 2.8 mM for N-methylhistamine (at pH 7.4 and 25°C); Acipenser gueldenstaedtii [Yagodina 2013b]
- 2.92 mM for serotonin (11°C); Homo sapiens [Li 2002]
- 20 mM for amylamine; Sus scrofa [Lindström 1974]
- 20 mM for ethylamine; Aspergillus niger [Suzuki 1972]
- 3 mM for hexamethyleneimine (at pH 7.4 and 37°C); Aspergillus niger [Rios-Solis 2015]
- 3 mM for tryptamine (in 0.01 M phosphate buffer, pH 7.4, at 23°C); Coregonus lavaretus ludoga [Basova 2011]
- 3.1 mM for serotonin (in 0.01 M phosphate buffer, pH 7.4, at 23°C); Coregonus lavaretus ludoga [Basova 2011]
- 3.1 mM for tryptamine (30°C, mutant enzyme Y407A); Rattus norvegicus [Ma 2002]
- 3.41 mM for 4-tyramine (at pH 7.4 and 25°C); Huso huso [Yagodina 2013b]
- 3.5 mM for 4-[(1R)-2-amino-1-hydroxyethyl]benzene-1,2-diol (at pH 7.4 and 25°C); Oncorhynchus keta [Basova 2015]
- 3.6 mM for beta-phenylethylamine; Sus scrofa [Lindström 1974]
- 3.6 mM for histamine (in 0.01 M phosphate buffer, pH 7.4, at 23°C); Coregonus lavaretus ludoga [Basova 2011]
- 3.7 mM for tyramine (in 0.01 M phosphate buffer, pH 7.4, at 23°C); Coregonus lavaretus ludoga [Basova 2011]
- 3.71 mM for benzylamine (at pH 7.4 and 25°C); Acipenser stellatus [Yagodina 2013b]
- 4 mM for 3-azabicyclo[3,3,0]octane (at pH 7.4 and 37°C); Aspergillus niger [Rios-Solis 2015]
- 4 mM for heptamethyleneimine (at pH 7.4 and 37°C); Aspergillus niger [Rios-Solis 2015]
- 4.2 mM for benzylamine (in 0.01 M phosphate buffer, pH 7.4, at 23°C); Coregonus lavaretus ludoga [Basova 2011]
- 4.3 mM for 2-Phenylethylamine (in 0.01 M phosphate buffer, pH 7.4, at 23°C); Coregonus lavaretus ludoga [Basova 2011]
- 4.3 mM for dopamine (at pH 7.4 and 25°C); Oncorhynchus keta [Basova 2015]
- 4.43 mM for benzylamine (at pH 7.4 and 25°C); Huso huso [Yagodina 2013b]
- 4.53 mM for tryptamine (pH not specified in the publication, temperature not specified in the publication); Todarodes pacificus [Yagodina 2009]
- 4.6 mM for benzylamine (at pH 7.4 and 25°C); Oncorhynchus keta [Basova 2015]
- 4.6 mM for tyramine (30°C, mutant enzyme Y402A); Rattus norvegicus [Ma 2002]
- 4.7 mM for serotonin (at pH 7.4 and 25°C); Oncorhynchus keta [Basova 2015]
- 4.71 mM for dopamine (at pH 7.4 and 25°C); Katsuwonus pelamis [Basova 2013b]
- 4.9 mM for tryptamine (at pH 7.4 and 25°C); Katsuwonus pelamis [Basova 2013b]
- 5 mM for alpha-methylbenzylamine; Sus scrofa [Lindström 1974]
- 5.1 mM for tryptamine (at pH 7.4 and 25°C); Oncorhynchus keta [Basova 2015]
- 5.123 mM for kynuramine (pH 7.5, 37°C, immobilized enzyme, monoamine oxidase B); Homo sapiens [Markoglou 2004]
- 5.32 mM for 4-tyramine (at pH 7.4 and 25°C); Katsuwonus pelamis [Basova 2013b]
- 5.5 mM for 4-tyramine (at pH 7.4 and 25°C); Oncorhynchus keta [Basova 2015]
- 5.61 mM for histamine (pH not specified in the publication, temperature not specified in the publication); Todarodes pacificus [Yagodina 2009]
- 5.85 mM for 1,2,3,4-tetrahydronaphthalen-1-amine (pH 7.8, 30°C, variant D11); Aspergillus niger [Herter 2018]
- 6.14 mM for tyramine (pH not specified in the publication, temperature not specified in the publication); Todarodes pacificus [Yagodina 2009]
- 6.3 mM for 2-Phenylethylamine (at pH 7.4 and 25°C); Oncorhynchus keta [Basova 2015]
- 6.34 mM for Phenylethylamine (pH not specified in the publication, temperature not specified in the publication); Todarodes pacificus [Yagodina 2009]
- 6.43 mM for N-methylhistamine (at pH 7.4 and 25°C); Katsuwonus pelamis [Basova 2013b]
- 6.81 mM for benzylamine (at pH 7.4 and 25°C); Katsuwonus pelamis [Basova 2013b]
- 6.81 mM for benzylamine (pH not specified in the publication, temperature not specified in the publication); Todarodes pacificus [Yagodina 2009]
- 60 mM for 3-(2,3-dihydro-1H-indole-1-yl)propan-1-amine (at pH 7.4 and 37°C); Aspergillus niger [Rios-Solis 2015]
- 7.06 mM for 2,3-dihydro-1H-inden-1-amine (pH 7.8, 30°C, variant D11); Aspergillus niger [Herter 2018]
- 7.2 mM for benzylamine (pH 7.5, 25°C, mutant enzyme Y435H); Homo sapiens [Li 2006]
- 7.5 mM for N-methylhistamine (at pH 7.4 and 25°C); Oncorhynchus keta [Basova 2015]
- 8.13 mM for 2-Phenylethylamine (at pH 7.4 and 25°C); Katsuwonus pelamis [Basova 2013b]
- 8.8 mM for benzylamine (pH 7.5, 25°C, mutant enzyme Y435W); Homo sapiens [Li 2006]
- 82 mM for benzylamine (pH 7.4, 25°C); Danio rerio [Arslan 2010]
- 86 mM for 2-Phenylethylamine (pH 7.4, 25°C); Danio rerio [Arslan 2010]

kcat:
- kinetic constants for pure hMAO-B oxidising different substrates in the presence of reversible competitive inhibitors or reversible non-competitive/mixed inhibitors; Homo sapiens [Ramsay 2011]
- turnover number of MAO-A mutants; Homo sapiens [Nandigama 2001]
- 0.012 s-1 for 2-Phenylethylamine (pH 7.5, 25°C, mutant enzyme Y435W); Homo sapiens [Li 2006]
- 0.028 s-1 for benzylamine (pH 7.5, 25°C, mutant enzyme Y435W); Homo sapiens [Li 2006]
- 0.033 s-1 for 2-Phenylethylamine (30°C, mutant enzyme Y402A); Rattus norvegicus [Ma 2002]
- 0.042 s-1 for benzylamine; Rattus norvegicus [Wang 2007]
- 0.066 s-1 for 2-Phenylethylamine (pH 7.5, 25°C, mutant enzyme Y435H); Homo sapiens [Li 2006]
- 0.066 s-1 for tryptamine (30°C, mutant enzyme Y402A); Rattus norvegicus [Ma 2002]
- 0.078 s-1 for benzylamine (pH 7.4, 25°C); Danio rerio [Arslan 2010]
- 0.079 s-1 for benzylamine (pH 7.2, 30°C, mutant enzyme C374A); Homo sapiens [Vintem 2005]
- 0.08 s-1 for benzylamine (at 25°C in 50 mM potassium phosphate, pH 7.4); Danio rerio [Aldeco 2011]
- 0.088 s-1 for 4-carboxybenzylamine (at 25°C in 50 mM potassium phosphate, pH 7.4); Danio rerio [Aldeco 2011]
- 0.09 s-1 for benzylamine (pH 7.2, 30°C, wild-type enzyme); Homo sapiens [Vintem 2005]
- 0.093 s-1 for O2 (pH 7.4, 25°C, with benzylamine); Danio rerio [Arslan 2010]
- 0.12 s-1 for 1-(4-methylphenyl)methanamine (at 25°C in 50 mM potassium phosphate, pH 7.4); Danio rerio [Aldeco 2011]
- 0.14 s-1 for 1-(4-methoxyphenyl)methanamine (at 25°C in 50 mM potassium phosphate, pH 7.4); Danio rerio [Aldeco 2011]
- 0.15 s-1 for 1-(4-methoxyphenyl)methanamine (at pH 7.5 and 25°C); Rattus norvegicus [Wang 2011]
- 0.16 s-1 for 1-Methyl-4-phenyl-1,2,3,6-tetrahydropyridine (MAO-A); Homo sapiens [Ramsay 1991a]
- 0.17 s-1 for serotonin (30°C, mutant enzyme Y402A); Rattus norvegicus [Ma 2002]
- 0.18 s-1 for 1-Methyl-4-phenyl-1,2,3,6-tetrahydropyridine; Homo sapiens [Ramsay 1991b]
- 0.183 s-1 for tryptamine (30°C, mutant enzyme Y407A); Rattus norvegicus [Ma 2002]
- 0.185 s-1 for p-nitrobenzylamine (pH 7.5, 25°C, wild-type enzyme); Homo sapiens [Li 2006]
- 0.23 s-1 for 1-(4-fluorophenyl)methanamine (at pH 7.5 and 25°C); Rattus norvegicus [Wang 2011]
- 0.23 s-1 for p-nitrobenzylamine (pH 7.5, 25°C, mutant enzyme Y435H); Homo sapiens [Li 2006]
- 0.241 s-1 for 1-Methyl-4-phenyl-1,2,3,6-tetrahydropyridine (pH 7.2, 30°C, wild-type enzyme); Homo sapiens [Vintem 2005]
- 0.249 s-1 for dopamine (11°C); Homo sapiens [Li 2002]
- 0.25 s-1 for 1-(4-fluorophenyl)methanamine (at 25°C in 50 mM potassium phosphate, pH 7.4); Danio rerio [Aldeco 2011]
- 0.26 s-1 for kynuramine; Rattus norvegicus [Wang 2007]
- 0.27 s-1 for 1-(4-methylphenyl)methanamine (at pH 7.5 and 25°C); Rattus norvegicus [Wang 2011]
- 0.29 s-1 for 1-Methyl-4-phenyl-1,2,3,6-tetrahydropyridine (pH 7.2, 30°C, mutant enzyme C374A); Homo sapiens [Vintem 2005]
- 0.325 s-1 for benzylamine; Homo sapiens [Wang 2007]
- 0.325 s-1 for benzylamine (isoform MAO A, in 50 mM potassium phosphate assay buffer (pH 7.5), at 25°C); Rattus norvegicus [Wang 2009b]
- 0.325 s-1 for benzylamine (pH 7.5, 25°C, MAO-A); Rattus norvegicus [Wang 2009b]
- 0.33 s-1 for benzylamine (at pH 7.5 and 25°C); Rattus norvegicus [Wang 2011]
- 0.33 s-1 for tyramine (30°C, mutant enzyme Y402A); Rattus norvegicus [Ma 2002]
- 0.342 s-1 for 1,2,3,4-tetrahydronaphthalen-1-amine (pH 7.8, 30°C, variant D11); Aspergillus niger [Herter 2018]
- 0.36 s-1 for (S)-1,2,3,4-tetrahydro-1-methylisoquinoline (mutant enzyme W230I/W430R, pH and temperature not specified in the publication); Aspergillus niger [Li 2017]
- 0.38 s-1 for p-nitrobenzylamine (pH 7.5, 25°C, mutant enzyme Y435F); Homo sapiens [Li 2006]
- 0.426 s-1 for serotonin (11°C); Homo sapiens [Li 2002]
- 0.45 s-1 for 1-(4-methoxyphenyl)methanamine (at pH 9.0 and 25°C); Rattus norvegicus [Wang 2011]
- 0.455 s-1 for p-trifluoromethyl-benzylamine (pH 7.5, 25°C, mutant enzyme Y435L); Homo sapiens [Li 2006]
- 0.491 s-1 for 1,2,3,4-tetrahydronaphthalen-1-amine (pH 7.8, 30°C, enzyme variant D9); Aspergillus niger [Herter 2018]
- 0.5 s-1 for serotonin (30°C, mutant enzyme Y402F); Rattus norvegicus [Ma 2002]
- 0.55 s-1 for benzylamine (at pH 9.0 and 25°C); Rattus norvegicus [Wang 2011]
- 0.58 s-1 for 1-(4-chlorophenyl)methanamine (at 25°C in 50 mM potassium phosphate, pH 7.4); Danio rerio [Aldeco 2011]
- 0.62 s-1 for (S)-1,2,3,4-tetrahydro-1-methylisoquinoline (mutant enzyme W230I/T354S/W430R, pH and temperature not specified in the publication); Aspergillus niger [Li 2017]
- 0.647 s-1 for benzylamine (pH 7.5, 25°C, mutant enzyme Y435L); Homo sapiens [Li 2006]
- 0.67 s-1 for 1-(4-bromophenyl)methanamine (at 25°C in 50 mM potassium phosphate, pH 7.4); Danio rerio [Aldeco 2011]
- 0.67 s-1 for 2-Phenylethylamine (30°C, mutant enzyme Y410A); Rattus norvegicus [Ma 2002]
- 0.73 s-1 for 1-(4-chlorophenyl)methanamine (at pH 7.5 and 25°C); Rattus norvegicus [Wang 2011]
- 0.77 s-1 for (S)-1,2,3,4-tetrahydro-1-methylisoquinoline (mutant enzyme W230I/T354S/W430R/M242R/Y365V, pH and temperature not specified in the publication); Aspergillus niger [Li 2017]
- 0.79 s-1 for 2-Phenylethylamine (pH 7.5, 25°C, mutant enzyme Y435L); Homo sapiens [Li 2006]
- 0.8 s-1 for 1-(4-methylphenyl)methanamine (at pH 9.0 and 25°C); Rattus norvegicus [Wang 2011]
- 0.833 s-1 for 2-Phenylethylamine (30°C, mutant enzyme Y402F); Rattus norvegicus [Ma 2002]
- 0.87 s-1 for 2-Phenylethylamine (pH 7.5, 25°C, mutant enzyme Y435F); Homo sapiens [Li 2006]
- 0.897 s-1 for Phenylethylamine; Rattus norvegicus [Wang 2007]
- 0.897 s-1 for Phenylethylamine (pH 7.5, detergent solubilized MAO-A); Homo sapiens [Cruz 2007]
- 0.98 s-1 for 1-(4-fluorophenyl)methanamine (at pH 9.0 and 25°C); Rattus norvegicus [Wang 2011]
- 0.998 s-1 for Phenylethylamine (pH 7.5, MAO-A incorporated into phospholipid nanodisks); Homo sapiens [Cruz 2007]
- 1.03 s-1 for (S)-1,2,3,4-tetrahydro-1-methylisoquinoline (mutant enzyme W230R/W430C/C214L, pH and temperature not specified in the publication); Aspergillus niger [Li 2017]
- 1.03 s-1 for 1-(4-bromophenyl)methanamine (at pH 7.5 and 25°C); Rattus norvegicus [Wang 2011]
- 1.07 s-1 for kynuramine (mutant enzyme I199A/Y326A, at 25°C in 50 mM phosphate buffer (pH 7.5)); Homo sapiens [Milczek 2011]
- 1.08 s-1 for kynuramine (pH 7.5, MAO-A incorporated into phospholipid nanodisks); Homo sapiens [Cruz 2007]
- 1.17 s-1 for 2-Phenylethylamine (30°C, mutant enzyme Y407F); Rattus norvegicus [Ma 2002]
- 1.2 s-1 for tryptamine (30°C, mutant enzyme Y410A); Rattus norvegicus [Ma 2002]
- 1.213 s-1 for 2,3-dihydro-1H-inden-1-amine (pH 7.8, 30°C, variant D11); Aspergillus niger [Herter 2018]
- 1.25 s-1 for kynuramine (at 25°C in 50 mM potassium phosphate, pH 7.4); Danio rerio [Aldeco 2011]
- 1.267 s-1 for serotonin (30°C, wild-type enzyme); Rattus norvegicus [Ma 2002]
- 1.33 s-1 for p-trifluoromethyl-benzylamine (pH 7.5, 25°C, mutant enzyme Y435F); Homo sapiens [Li 2006]
- 1.33 s-1 for p-trifluoromethyl-benzylamine (pH 7.5, 25°C, wild-type enzyme); Homo sapiens [Li 2006]
- 1.4 s-1 for Phenylethylamine; Homo sapiens [Wang 2007]
- 1.42 s-1 for 2-Phenylethylamine (isoform MAO A, in 50 mM potassium phosphate assay buffer (pH 7.5), at 25°C); Rattus norvegicus [Wang 2009b]
- 1.42 s-1 for Phenylethylamine (pH 7.5, 25°C, MAO-A); Rattus norvegicus [Wang 2009b]
- 1.47 s-1 for kynuramine (mutant enzyme I199A, at 25°C in 50 mM phosphate buffer (pH 7.5)); Homo sapiens [Milczek 2011]
- 1.481 s-1 for phenethylamine (11°C); Homo sapiens [Li 2002]
- 1.57 s-1 for 1-[4-(trifluoromethyl)phenyl]methanamine (at 25°C in 50 mM potassium phosphate, pH 7.4); Danio rerio [Aldeco 2011]
- 1.6 s-1 for kynuramine (wild type isoform MAO B, at 25°C in 50 mM phosphate buffer (pH 7.5)); Homo sapiens [Milczek 2011]
- 1.8 s-1 for benzylamine (pH 7.5, 25°C, mutant enzyme Y435F); Homo sapiens [Li 2006]
- 1.8 s-1 for p-nitrophenylethylamine (pH 7.5, 25°C, mutant enzyme Y435H); Homo sapiens [Li 2006]
- 1.8 s-1 for p-nitrophenylethylamine (pH 7.5, 25°C, mutant enzyme Y435L); Homo sapiens [Li 2006]
- 1.8 s-1 for tryptamine (30°C, mutant enzyme Y402F); Rattus norvegicus [Ma 2002]
- 1.83 s-1 for phenylbutylamine (wild type isoform MAO B, at 25°C in 50 mM phosphate buffer (pH 7.5)); Homo sapiens [Milczek 2011]
- 1.83 s-1 for Phenylethylamine (mutant enzyme I199A/Y326A, at 25°C in 50 mM phosphate buffer (pH 7.5)); Homo sapiens [Milczek 2011]
- 1.83 s-1 for serotonin (30°C, mutant enzyme Y410A); Rattus norvegicus [Ma 2002]
- 1.85 s-1 for p-nitrophenylethylamine (pH 7.5, 25°C, wild-type enzyme); Homo sapiens [Li 2006]
- 1.9 s-1 for kynuramine; Homo sapiens [Ramsay 1991b]
- 1.9 s-1 for kynuramine (MAO-A); Homo sapiens [Ramsay 1991a]
- 1.99 s-1 for benzylamine (pH 7.5, 25°C, mutant enzyme Y435H); Homo sapiens [Li 2006]
- 10 s-1 for benzylamine (recombinant MAO-B); Homo sapiens [Newton-Vinson 2000]
- 10.3 s-1 for benzylamine; Aspergillus niger [Suzuki 1972]
- 10.67 s-1 for serotonin (30°C, mutant enzyme Y407F); Rattus norvegicus [Ma 2002]
- 11.1 s-1 for ethylamine; Aspergillus niger [Suzuki 1972]
- 13.52 s-1 for 1-[4-(trifluoromethyl)phenyl]methanamine (at pH 9.0 and 25°C); Rattus norvegicus [Wang 2011]
- 16 s-1 for serotonin (pH 7.2, 30°C, mutant enzyme C374A); Homo sapiens [Vintem 2005]
- 18 s-1 for n-butylamine; Aspergillus niger [Suzuki 1972]
- 18.2-20.8 s-1 for Phenylethylamine (MAO-B); Bos taurus [Ramsay 1991a]
- 18.6 s-1 for serotonin (pH 7.2, 30°C, wild-type enzyme); Homo sapiens [Vintem 2005]
- 2 s-1 for 1-(4-chlorophenyl)methanamine (at pH 9.0 and 25°C); Rattus norvegicus [Wang 2011]
- 2 s-1 for 2-Phenylethylamine (30°C, wild-type enzyme); Rattus norvegicus [Ma 2002]
- 2 s-1 for tyramine (30°C, mutant enzyme Y410A); Rattus norvegicus [Ma 2002]
- 2.05 s-1 for Phenylethylamine (mutant enzyme I199A, at 25°C in 50 mM phosphate buffer (pH 7.5)); Homo sapiens [Milczek 2011]
- 2.07 s-1 for 4-phenylbutylamine (at 25°C in 50 mM potassium phosphate, pH 7.4); Danio rerio [Aldeco 2011]
- 2.08 s-1 for kynuramine (MAO-A); Homo sapiens [Weyler 1985]
- 2.08 s-1 for kynuramine (pH 7.5, detergent solubilized MAO-A); Homo sapiens [Cruz 2007]
- 2.2 s-1 for kynuramine (pH 7.2, 30°C, wild-type enzyme); Homo sapiens [Vintem 2005]
- 2.23 s-1 for p-nitrophenylethylamine (pH 7.5, 25°C, mutant enzyme Y435F); Homo sapiens [Li 2006]
- 2.24 s-1 for p-nitrophenylethylamine (pH 7.5, 25°C, mutant enzyme Y435W); Homo sapiens [Li 2006]
- 2.25 s-1 for phenylbutylamine (mutant enzyme I199A, at 25°C in 50 mM phosphate buffer (pH 7.5)); Homo sapiens [Milczek 2011]
- 2.34 s-1 for phenylbutylamine (mutant enzyme I199A/Y326A, at 25°C in 50 mM phosphate buffer (pH 7.5)); Homo sapiens [Milczek 2011]
- 2.4 s-1 for tryptamine (30°C, mutant enzyme Y407F); Rattus norvegicus [Ma 2002]
- 2.48 s-1 for kynuramine (isoform MAO A, in 50 mM potassium phosphate assay buffer (pH 7.5), at 25°C); Rattus norvegicus [Wang 2009b]
- 2.485 s-1 for kynuramine (pH 7.5, 25°C, MAO-A); Rattus norvegicus [Wang 2009b]
- 2.5 s-1 for kynuramine; Homo sapiens [Wang 2007]
- 2.5 s-1 for kynuramine (pH 7.2, 30°C, mutant enzyme C374A); Homo sapiens [Vintem 2005]
- 2.5 s-1 for Phenylethylamine (pH 7.2, 30°C, mutant enzyme C374A); Homo sapiens [Vintem 2005]
- 2.85 s-1 for 1-(4-bromophenyl)methanamine (at pH 9.0 and 25°C); Rattus norvegicus [Wang 2011]
- 2.85 s-1 for p-trifluoromethyl-benzylamine (pH 7.5, 25°C, mutant enzyme Y435H); Homo sapiens [Li 2006]
- 2.87 s-1 for Phenylethylamine (wild type isoform MAO B, at 25°C in 50 mM phosphate buffer (pH 7.5)); Homo sapiens [Milczek 2011]
- 2.882 s-1 for 2,3-dihydro-1H-inden-1-amine (pH 7.8, 30°C, enzyme variant D9); Aspergillus niger [Herter 2018]
- 2.9 s-1 for serotonin; Rattus norvegicus [Wang 2007]
- 20.8 s-1 for Phenylethylamine; Bos taurus [Husain 1982]
- 3.1 s-1 for Phenylethylamine (pH 7.2, 30°C, wild-type enzyme); Homo sapiens [Vintem 2005]
- 3.12 s-1 for serotonin (at 25°C in 50 mM potassium phosphate, pH 7.4); Danio rerio [Aldeco 2011]
- 3.33 s-1 for tyramine (30°C, mutant enzyme Y402F); Rattus norvegicus [Ma 2002]
- 3.4 s-1 for 2-Phenylethylamine (pH 7.4, 25°C); Danio rerio [Arslan 2010]
- 3.5 s-1 for tryptamine (30°C, wild-type enzyme); Rattus norvegicus [Ma 2002]
- 3.8 s-1 for benzylamine (mutant enzyme I199A, at 25°C in 50 mM phosphate buffer (pH 7.5)); Homo sapiens [Milczek 2011]
- 3.82 s-1 for 2-Phenylethylamine (pH 7.5, 25°C, wild-type enzyme); Homo sapiens [Li 2006]
- 4.03 s-1 for dopamine (at 25°C in 50 mM potassium phosphate, pH 7.4); Danio rerio [Aldeco 2011]
- 4.83 s-1 for tyramine (30°C, mutant enzyme Y407F); Rattus norvegicus [Ma 2002]
- 5 s-1 for benzylamine (pH 7.5, 25°C, wild-type enzyme); Homo sapiens [Li 2006]
- 5 s-1 for benzylamine (wild type isoform MAO B, at 25°C in 50 mM phosphate buffer (pH 7.5)); Homo sapiens [Milczek 2011]
- 5.3 s-1 for tyramine; Homo sapiens [Ramsay 1991b]
- 5.4 s-1 for O2 (pH 7.4, 25°C, with phenylethylamine); Danio rerio [Arslan 2010]
- 5.57 s-1 for 1-[4-(trifluoromethyl)phenyl]methanamine (at pH 7.5 and 25°C); Rattus norvegicus [Wang 2011]
- 5.98 s-1 for serotonin (isoform MAO A, in 50 mM potassium phosphate assay buffer (pH 7.5), at 25°C); Rattus norvegicus [Wang 2009b]
- 5.98 s-1 for serotonin (pH 7.5, 25°C, MAO-A); Rattus norvegicus [Wang 2009b]
- 6 s-1 for serotonin; Homo sapiens [Wang 2007]
- 6.08 s-1 for benzylamine (pH 7.5, 25°C, mutant enzyme Y435L); Homo sapiens [Li 2006]
- 6.83 s-1 for tyramine (30°C, wild-type enzyme); Rattus norvegicus [Ma 2002]
- 7-7.83 s-1 for benzylamine; Bos taurus [Salach 1979]
- 7.78 s-1 for tyramine (at 25°C in 50 mM potassium phosphate, pH 7.4); Danio rerio [Aldeco 2011]
- 8.3 s-1 for benzylamine (pH 7.5); Rattus norvegicus [Upadhyay 2008b]
- 834 s-1 for 3-phenyl-3-pyrroline (pH 7.2, 30°C); Bos taurus [Lee 2002]

kcat/KM:
- 0.0095 mM-1 s-1 for benzylamine (pH 7.4, 25°C); Danio rerio [Arslan 2010]
- 0.058 mM-1 s-1 for 1,2,3,4-tetrahydronaphthalen-1-amine (pH 7.8, 30°C, variant D11); Aspergillus niger [Herter 2018]
- 0.172 mM-1 s-1 for 2,3-dihydro-1H-inden-1-amine (pH 7.8, 30°C, variant D11); Aspergillus niger [Herter 2018]
- 0.18 mM-1 s-1 for (S)-1,2,3,4-tetrahydro-1-methylisoquinoline (mutant enzyme W230I/W430R, pH and temperature not specified in the publication); Aspergillus niger [Li 2017]
- 0.4 mM-1 s-1 for 2-Phenylethylamine (pH 7.4, 25°C); Danio rerio [Arslan 2010]
- 0.44 mM-1 s-1 for (S)-1,2,3,4-tetrahydro-1-methylisoquinoline (mutant enzyme W230I/T354S/W430R, pH and temperature not specified in the publication); Aspergillus niger [Li 2017]
- 0.62 mM-1 s-1 for (S)-1,2,3,4-tetrahydro-1-methylisoquinoline (mutant enzyme W230I/T354S/W430R/M242R/Y365V, pH and temperature not specified in the publication); Aspergillus niger [Li 2017]
- 0.92 mM-1 s-1 for (S)-1,2,3,4-tetrahydro-1-methylisoquinoline (mutant enzyme W230R/W430C/C214L, pH and temperature not specified in the publication); Aspergillus niger [Li 2017]
- 0.963 mM-1 s-1 for 1,2,3,4-tetrahydronaphthalen-1-amine (pH 7.8, 30°C, enzyme variant D9); Aspergillus niger [Herter 2018]
- 1.55 mM-1 s-1 for benzylamine (isoform MAO A, in 50 mM potassium phosphate assay buffer (pH 7.5), at 25°C); Rattus norvegicus [Wang 2009b]
- 1.55 mM-1 s-1 for benzylamine (pH 7.5, 25°C, MAO-A); Rattus norvegicus [Wang 2009b]
- 1.78 mM-1 s-1 for benzylamine (mutant enzyme I199A, at 25°C in 50 mM phosphate buffer (pH 7.5)); Homo sapiens [Milczek 2011]
- 1.958 mM-1 s-1 for 2,3-dihydro-1H-inden-1-amine (pH 7.8, 30°C, enzyme variant D9); Aspergillus niger [Herter 2018]
- 100 mM-1 s-1 for 1-(4-methoxyphenyl)methanamine (at pH 9.0 and 25°C); Rattus norvegicus [Wang 2011]
- 13 mM-1 s-1 for benzylamine (at pH 9.0 and 25°C); Rattus norvegicus [Wang 2011]
- 15.6 mM-1 s-1 for kynuramine (mutant enzyme I199A, at 25°C in 50 mM phosphate buffer (pH 7.5)); Homo sapiens [Milczek 2011]
- 19.93 mM-1 s-1 for serotonin (isoform MAO A, in 50 mM potassium phosphate assay buffer (pH 7.5), at 25°C); Rattus norvegicus [Wang 2009b]
- 19.93 mM-1 s-1 for serotonin (pH 7.5, 25°C, MAO-A); Rattus norvegicus [Wang 2009b]
- 2.7 mM-1 s-1 for Phenylethylamine (mutant enzyme I199A/Y326A, at 25°C in 50 mM phosphate buffer (pH 7.5)); Homo sapiens [Milczek 2011]
- 223 mM-1 s-1 for 1-(4-chlorophenyl)methanamine (at pH 9.0 and 25°C); Rattus norvegicus [Wang 2011]
- 253.3 mM-1 s-1 for phenylbutylamine (mutant enzyme I199A, at 25°C in 50 mM phosphate buffer (pH 7.5)); Homo sapiens [Milczek 2011]
- 27.61 mM-1 s-1 for kynuramine (isoform MAO A, in 50 mM potassium phosphate assay buffer (pH 7.5), at 25°C); Rattus norvegicus [Wang 2009b]
- 27.61 mM-1 s-1 for kynuramine (pH 7.5, 25°C, MAO-A); Rattus norvegicus [Wang 2009b]
- 3.7 mM-1 s-1 for kynuramine (mutant enzyme I199A/Y326A, at 25°C in 50 mM phosphate buffer (pH 7.5)); Homo sapiens [Milczek 2011]
- 300 mM-1 s-1 for Phenylethylamine (wild type isoform MAO B, at 25°C in 50 mM phosphate buffer (pH 7.5)); Homo sapiens [Milczek 2011]
- 326 mM-1 s-1 for 1-(4-bromophenyl)methanamine (at pH 9.0 and 25°C); Rattus norvegicus [Wang 2011]
- 33.3 mM-1 s-1 for benzylamine (wild type isoform MAO B, at 25°C in 50 mM phosphate buffer (pH 7.5)); Homo sapiens [Milczek 2011]
- 347 mM-1 s-1 for 1-(4-methylphenyl)methanamine (at pH 9.0 and 25°C); Rattus norvegicus [Wang 2011]
- 38 mM-1 s-1 for 1-(4-fluorophenyl)methanamine (at pH 9.0 and 25°C); Rattus norvegicus [Wang 2011]
- 381 mM-1 s-1 for 1-[4-(trifluoromethyl)phenyl]methanamine (at pH 9.0 and 25°C); Rattus norvegicus [Wang 2011]
- 4.05 mM-1 s-1 for 2-Phenylethylamine (isoform MAO A, in 50 mM potassium phosphate assay buffer (pH 7.5), at 25°C); Rattus norvegicus [Wang 2009b]
- 4.05 mM-1 s-1 for Phenylethylamine (pH 7.5, 25°C, MAO-A); Rattus norvegicus [Wang 2009b]
- 43.3 mM-1 s-1 for phenylbutylamine (mutant enzyme I199A/Y326A, at 25°C in 50 mM phosphate buffer (pH 7.5)); Homo sapiens [Milczek 2011]
- 51.7 mM-1 s-1 for Phenylethylamine (mutant enzyme I199A, at 25°C in 50 mM phosphate buffer (pH 7.5)); Homo sapiens [Milczek 2011]
- 59.2 mM-1 s-1 for kynuramine (wild type isoform MAO B, at 25°C in 50 mM phosphate buffer (pH 7.5)); Homo sapiens [Milczek 2011]
- 96.7 mM-1 s-1 for phenylbutylamine (wild type isoform MAO B, at 25°C in 50 mM phosphate buffer (pH 7.5)); Homo sapiens [Milczek 2011]

References:
[Newton-Vinson 2000] Newton-Vinson, P.; Hubalek, F.; Edmondson, D.E. High-level expression of human liver monoamine oxidase B in Pichia pastoris (2000), Protein Expr. Purif., 20, 334-345.
[Li 2002] Li, M.; Hubalek, F.; Newton-Vinson, P.; Edmondson, D.E. High-level expression of human liver monoamine oxidase A in Pichia pastoris: comparison with the enzyme expressed in Saccharomyces cerevisiae (2002), Protein Expr. Purif., 24, 152-162.
[Nandigama 2001] Nandigama, R.K.; Miller, J.R.; Edmondson, D.E. Loss of serotonin oxidation as a component of the altered substrate specificity in the Y444F mutant of recombinant human liver MAO A (2001), Biochemistry, 40, 14839-14846.
[Ramsay 1991a] Ramsay, R.R.; Singer, T.P. The kinetic mechanisms of monoamine oxidases A and B (1991), Biochem. Soc. Trans., 19, 219-223.
[Ma 2002] Ma, J.; Ito, A. Tyrosine residues near the FAD binding site are critical for FAD binding and for the maintenance of the stable and active conformation of rat monoamine oxidase A (2002), J. Biochem., 131, 107-111.
[Suzuki 1972] Suzuki, H.; Ogura, Y.; Yamada, H. Kinetic studies on the amine oxidase reaction (1972), J. Biochem., 72, 703-712.
[Norstrand 1973] Norstrand, I.F.; Glantz, M.D. Purification and properties of human liver monoamine oxidase (1973), Arch. Biochem. Biophys., 158, 1-11.
[Weyler 1985] Weyler, W.; Salach, J.I. Purification and properties of mitochondrial monoamine oxidase type A from human placenta (1985), J. Biol. Chem., 260, 13199-13207.
[Ramsay 1991b] Ramsay, R.R. Kinetic mechanism of monoamine oxidase A (1991), Biochemistry, 30, 4624-4629.
[Husain 1982] Husain, M.; Edmondson, D.E.; Singer, T.P. Kinetic studies on the catalytic mechanism of liver monoamine oxidase (1982), Biochemistry, 21, 595-600.
[Lindström 1974] Lindström, A.; Olsson, B.; Petterson, G.; Szymanska, J. Kinetics of the interaction between pig-plasma benzylamine oxidase and various monoamines (1974), Eur. J. Biochem., 47, 99-105.
[Salach 1979] Salach, J.I. Monoamine oxidase from beef liver mitochondria: simplified isolation procedure, properties, and determination of its cysteinyl flavin content (1979), Arch. Biochem. Biophys., 192, 128-137.
[Ucar 2002] Ucar, G. Substrate specificities of monoamine oxidase isoforms (2002), FABAD J. Pharm. Sci., 27, 149-156.
[Lee 2002] Lee, Y.; Ling, K.Q.; Lu, X.; Silverman, R.B.; Shepard, E.M.; Dooley, D.M.; Sayre, L.M. 3-Pyrrolines are mechanism-based inactivators of the quinone-dependent amine oxidases but only substrates of the flavin-dependent amine oxidases (2002), J. Am. Chem. Soc., 124, 12135-12143.
[Markoglou 2004] Markoglou, N.; Hsuesh, R.; Wainer, I.W. Immobilized enzyme reactors based upon the flavoenzymes monoamine oxidase A and B (2004), J. Chromatogr. B, 804, 295-302.
[Li 2006] Li, M.; Binda, C.; Mattevi, A.; Edmondson, D.E. Functional role of the "aromatic cage" in human monoamine oxidase B: structures and catalytic properties of Tyr435 mutant proteins (2006), Biochemistry, 45, 4775-4784.
[Vintem 2005] Vintem, A.P.; Price, N.T.; Silverman, R.B.; Ramsay, R.R. Mutation of surface cysteine 374 to alanine in monoamine oxidase A alters substrate turnover and inactivation by cyclopropylamines (2005), Bioorg. Med. Chem., 13, 3487-3495.
[Cruz 2007] Cruz, F.; Edmondson, D.E. Kinetic properties of recombinant MAO-A on incorporation into phospholipid nanodisks (2007), J. Neural Transm., 114, 699-702.
[Wang 2007] Wang, J.; Edmondson, D.E. Do monomeric vs dimeric forms of MAO-A make a difference? A direct comparison of the catalytic properties of rat and human MAO-As (2007), J. Neural Transm., 114, 721-724.
[Upadhyay 2008b] Upadhyay, A.K.; Edmondson, D.E. Characterization of detergent purified recombinant rat liver monoamine oxidase B expressed in Pichia pastoris (2008), Protein Expr. Purif., 59, 349-356.
[Wang 2009b] Wang, J.; Edmondson, D.E. High-level expression and purification of rat monoamine oxidase A (MAO A) in Pichia pastoris: comparison with human MAO A (2009), Protein Expr. Purif., 70, 211-217.
[Yagodina 2009] Yagodina, O. Enzymological characteristic of monoamine oxidase from the visual ganglia of the Pacific squid Todarodes pacificus (2009), Dokl. Biochem. Biophys., 428, 284-287.
[Arslan 2010] Arslan, B.K.; Edmondson, D.E. Expression of zebrafish (Danio rerio) monoamine oxidase (MAO) in Pichia pastoris: purification and comparison with human MAO A and MAO B (2010), Protein Expr. Purif., 70, 290-297.
[Ramsay 2011] Ramsay, R.R.; Olivieri, A.; Holt, A. An improved approach to steady-state analysis of monoamine oxidases (2011), J. Neural Transm., 118, 1003-1019.
[Wang 2011] Wang, J.; Edmondson, D.E. 2H kinetic isotope effects and pH dependence of catalysis as mechanistic probes of rat monoamine oxidase A: comparisons with the human enzyme (2011), Biochemistry, 50, 7710-7717.
[Cui 2013] Cui, Z.; Zhang, Y.; Inoue, H.; Yogo, S.; Hirasawa, E. Purification and molecular analysis of a monoamine oxidase isolated from Narcissus tazetta (2013), Biosci. Biotechnol. Biochem., 77, 1728-1733.
[Aldeco 2011] Aldeco, M.; Arslan, B.K.; Edmondson, D.E. Catalytic and inhibitor binding properties of zebrafish monoamine oxidase (zMAO): comparisons with human MAO A and MAO B (2011), Comp. Biochem. Physiol. B, 159, 78-83.
[Milczek 2011] Milczek, E.M.; Binda, C.; Rovida, S.; Mattevi, A.; Edmondson, D.E. The gating residues Ile199 and Tyr326 in human monoamine oxidase B function in substrate and inhibitor recognition (2011), FEBS J., 278, 4860-4869.
[Basova 2011] Basova, I.; Yagodina, O. Catalytic characteristics of monoamine oxidase of whitefish Coregonus lavaretus ludoga (2011), J. Evol. Biochem. Physiol., 47, 321-327.
[Yagodina 2013b] Yagodina, O.; Basova, I. Comparative enzymologic study of catalytical properties of liver monoamine oxidases of sturgeon fish (2013), J. Evol. Biochem. Physiol., 49, 300-308 .
[Basova 2013b] Basova, I.; Yagodina, O. Enzymologic characteristics of monoamine oxidase from liver of the skipjack tuna Katsuwonus pelamis (2013), J. Evol. Biochem. Physiol., 49, 562-569 .
[Basova 2015] Basova, I.; Basova, N.; Yagodina, O. Catalytic properties of liver monoamine oxidase in the chum salmon Oncorhynchus keta (2015), J. Evol. Biochem. Physiol., 51, 370-377 .
[Rios-Solis 2015] Rios-Solis, L.; Mothia, B.; Yi, S.; Zhou, Y.; Micheletti, M.; Lye, G. High throughput screening of monoamine oxidase (MAO-N-D5) substrate selectivity and rapid kinetic model generation (2015), J. Mol. Catal. B, 120, 100-110 .
[Herter 2018] Herter, S.; Medina, F.; Wagschal, S.; Benhaaim, C.; Leipold, F.; Turner, N. Mapping the substrate scope of monoamine oxidase (MAO-N) as a synthetic tool for the enantioselective synthesis of chiral amines (2018), Bioorg. Med. Chem., 26, 1338-1346 .
[Li 2017] Li, G.; Yao, P.; Gong, R.; Li, J.; Liu, P.; Lonsdale, R.; Wu, Q.; Lin, J.; Zhu, D.; Reetz, M. Simultaneous engineering of an enzymes entrance tunnel and active site The case of monoamine oxidase MAO-N (2017), Chem. Sci., 8, 4093-4099 .